Escherichia_coli_MG1655_HMOs (BioModels MODEL2405300001): Ascorbate and aldarate metabolism
Organism: Escherichia coli
8 reactions and 13 genes.
The model assigns no subsystems; reactions are grouped by the KEGG pathway of their KEGG reaction, so a group may be only a fragment of its pathway.

- L-ascorbate-6-phosphate + H2O -> 3-keto-L-gulonate-6-phosphate + H+ in the cytosol. L-ascorbate 6-phosphate lactonase (EC 3.1.1.-), encoded by NP_418613.2.
- 3-keto-L-gulonate-6-phosphate + H+ -> CO2 + L-Xylulose 5-phosphate in the cytosol. 3-keto-L-gulonate 6-phosphate decarboxylase (EC 4.1.1.85), encoded by NP_418038.1 or NP_418617.1.
- L-Xylulose 5-phosphate -> L-Ribulose 5-phosphate in the cytosol. L-xylulose 5-phosphate 3-epimerase (EC 5.-.-.-, 5.1.3.22), encoded by NP_418039.2 or NP_418618.1.
- L-Ribulose 5-phosphate <-> D-Xylulose 5-phosphate in the cytosol. L-ribulose-phosphate 4-epimerase (EC 5.1.3.4), encoded by NP_414603.1 or NP_418040.1 or NP_418619.1.
- D-Galactarate -> 5-Dehydro-4-deoxy-D-glucarate + H2O in the cytosol. Galactarate dehydratase (EC 4.2.1.42), encoded by NP_417597.1.
- 5-Dehydro-4-deoxy-D-glucarate -> 2-Hydroxy-3-oxopropanoate + Pyruvate in the cytosol. 5-dehydro-4-deoxyglucarate aldolase (EC 4.1.2.20), encoded by NP_417595.1.
- D-Glucarate -> 5-Dehydro-4-deoxy-D-glucarate + H2O in the cytosol. Glucarate dehydratase (EC 4.2.1.40), encoded by NP_417267.1 or NP_417268.1.
- Myo-Inositol + O2 <-> D-Glucuronate + H2O + H+ in the cytosol. Myo-Inositol:oxygen oxidoreductase (EC 1.13.99.1), encoded by NP_417945.1.